EC 3.2.1.60: glucan 1,4-alpha-maltotetraohydrolase

Other names: exo-maltotetraohydrolase; G4-amylase; glucan 1,4-alpha-maltotetrahydrolase; maltotetraose-forming amylase
Class: Hydrolases (EC 3.-.-.-) > Glycosylases (EC 3.2.-.-) > Glycosidases, i.e. enzymes hydrolyzing O- and S-glycosyl compounds (EC 3.2.1.-)
Reaction catalysed:
- Hydrolysis of (1->4)-alpha-D-glucosidic linkages in amylaceous polysaccharides, to remove successive maltotetraose residues from the non-reducing chain ends
Comments:
- Compare EC 3.2.1.2, which removes successive maltose residues, and EC 3.2.1.98 and EC 3.2.1.116.
Cofactors recorded on its proteins: Ca(2+) (2)
Pathways recorded on its proteins:
- Glycan degradation; starch degradation (2)

Swiss-Prot proteins (2 in 2 organisms):
- Roseateles saccharophilus (Pseudomonas saccharophila): mta (P22963)
- Stutzerimonas stutzeri (Pseudomonas stutzeri): amyP (P13507)
